Mechanisms responsible for copper uptake and homeostasis in cells
Copper in melanoma: At the crossroad of protumorigenic and anticancer roles. Natalia Chrzan, et al. Redox Biol. 2025 Apr;81(NA). PMC11880738, F1

Mechanisms responsible for copper uptake and homeostasis in cells. The transport of Cu + into the cytoplasm following the reduction stage of Cu2+ to Cu+ by members of the six-transmembrane epithelial antigen of prostate (STEAP) family of proteins occurs via copper transporters (CTR). Intracellularly, Cu+ is passed on to copper chaperones, such as copper chaperone for superoxide dismutase 1 (CCS1), nonproteinaceous low-molecular-weight copper ligand (CuL), and antioxidant 1 copper chaperone (ATOX1). Cytoplasmic Cu+ can also be sequestered by glutathione (GSH) and metallothioneins (MTs). CuL transports copper into the mitochondrial matrix via solute carrier family 25 member 3 (SLC25A3), which is located within the inner membrane of the mitochondria. Cu+ is used for the metalation of complex IV of the oxidative chain (cytochrome c oxidase, COX), which requires the contribution of the copper chaperone of cytochrome c oxidase 17 (COX17), the synthesis of cytochrome c oxidase 1/2 (SCO1/2) and the copper chaperone of cytochrome c oxidase 11 (COX11). ATOX1 can mediate the metalation of cuproenzymes within the secretory pathway, as it delivers Cu+ to copper-transporting ATPase alpha (ATP7A) and copper-transporting ATPase beta (ATP7B), which are located in the trans-Golgi network (TGN). ATP7A and ATP7B can subsequently also mediate copper efflux from the cell. CCS1 is involved in the activation of superoxide dismutase 1 (SOD1), which catalyzes the dismutation of superoxide radicals to oxygen and hydrogen peroxide

Possible Homo sapiens genes, matched automatically to the figure's text: ATOX1, CCS, SOD1, SLC25A3, COX17, SCO1, SCO2, COX11, ATP7A, ATP7B
